12,13-dihydroxymagnaporthepyrone, 10,11-dihydroxymagnaporthepyrone, Unknown amide 8 biosynthetic gene cluster from Pyricularia oryzae 70-15 (MIBiG BGC0002235)

Organism: Pyricularia oryzae 70-15 (NCBI taxon 242507)
Biosynthetic class: PKS; NRPS, Type I
Locus: CM001232.1, positions 7585850-7659361. Evidence linking the locus to the compound: Heterologous expression
Annotation: completeness unknown, quality questionable.

Compounds
- 12,13-dihydroxymagnaporthepyrone: C16H20O5, 278.3000 Da; SMILES OC1=CC(OC(/C(C)=C/C=C/C=C/C(O)(C)C(O)C)=C1)=O; structure evidence: NMR [doi:10.1039/c4sc03707c]
- 10,11-dihydroxymagnaporthepyrone: C16H20O5, 292.3300 Da; SMILES OC1=CC(OC(/C(C)=C/C=C/C(O)C(O)/C(C)=C/C)=C1)=O; structure evidence: NMR [doi:10.1039/c4sc03707c]
- Unknown amide 8: C30H43NO4, 481.6800 Da; SMILES OCC(NC(CC(CCCC/C(C)=C/C(C/C=C/C=C/C(C)=C/C)C)=O)=O)CC1=CC=C(O)C=C1; structure evidence: NMR [doi:10.1039/c4sc03707c]

Genes, in cluster order
- MGG_12447 (EHA55860.1): polyketide synthase/peptide synthetase. predicted role: biosynthetic; domain order PKS_KS(Iterative-KS) - PKS_AT - PKS_DH - cMT - PKS_KR - PKS_PP - Condensation_LCL - AMP-binding - PP-binding - TD
- MGG_08391 (EHA55861.1): hypothetical protein. predicted role: biosynthetic, additional; domain order PKS_ER
- MGG_08390 (EHA55862.1): dipeptidyl aminopeptidase/acylaminoacyl peptidase. predicted role: biosynthetic, additional; domains Abhydrolase_6
- MGG_08389 (EHA55863.1): hypothetical protein. predicted role: biosynthetic, additional; domain order PKS_KR
- MGG_15096 (EHA55864.1): hypothetical protein
- MGG_08387 (EHA55865.1): cytochrome P450 oxidoreductase GliF. predicted role: biosynthetic, additional; domains p450
- MGG_08386 (EHA55866.1): hypothetical protein
- MGG_15927 (EHA55867.1): hypothetical protein. predicted role: biosynthetic, additional
- MGG_15928 (EHA55868.1): hypothetical protein. predicted role: biosynthetic, additional; domains p450
- MGG_08384 (EHA55869.1): hypothetical protein. predicted role: transport
- MGG_08381 (EHA55870.1): hypothetical protein
- MGG_08380 (EHA55871.1): hypothetical protein. predicted role: biosynthetic, additional; domain order PKS_ER
- MGG_08379 (EHA55872.1): cytochrome P450. predicted role: biosynthetic, additional; domains p450
- MGG_08378 (EHA55873.1): cytochrome P450 oxidoreductase GliF. predicted role: biosynthetic, additional; domains p450
- MGG_15929 (EHA55874.1): hypothetical protein
- MGG_15097 (EHA55875.1): polyketide synthase. predicted role: biosynthetic; domain order PKS_KS(Iterative-KS) - PKS_AT - PKS_DH - cMT - PKS_KR - Condensation_LCL - AMP-binding - PCP - TD
- MGG_08377 (EHA55876.1): hypothetical protein. predicted role: biosynthetic, additional

References: PMID 15319478, PMID 18218086, PMID 18433432, PMID 29142718, PMID 27551732, doi:10.1105/tpc.104.022715, doi:10.1111/j.1469-8137.2008.02459.x, doi:10.1039/c4sc03707c